LINC01305 (Homo sapiens): relations recorded in Comparative Toxicogenomics Database

LINC01305 is affected by 17beta-estradiol [PMID 31614463]; 4,4'-sulfonyldiphenol [PMID 31601247]; aflatoxin B1 [PMID 30157460]; benzo[a]pyrene [PMID 30157460]; benzo[e]pyrene [PMID 30157460]; bisphenol A [PMID 31601247]; entinostat [PMID 27188386]; fulvestrant [PMID 31601247]; methapyrilene [PMID 30157460]; nickel atom [PMID 25583101].